Pathway figure: Putative model of CIPK modulation by glutamine
Paper: Putative role of glutamine in the activation of CBL/CIPK signalling pathways during salt stress in sorghum. Rafael de Souza Miranda, et al. Plant Signal Behav. 2017;12(8):e1361075. PMC5616156, Figure 1

Caption: Putative model of CIPK modulation by glutamine. Under NH4+ supply, an over-accumulation of glutamine occurs in the root cells of sorghum, especially in salt-stressed plants. The signal from glutamine* is suggested to specifically modulate CIPK proteins at the allosteric, transcriptional or post-transcriptional level. Upon activation of CIPK proteins, the operation of the SOS pathway is augmented, activating Na+ extrusion by an SOS1 exchanger. Otherwise, NO3− nutrition may also modulate CIPK proteins, albeit at a lower intensity. Abbreviations: Ca2+, calcium; GS, glutamine synthetase; Na+, sodium; NH4+, ammonium; NiR, nitrite reductase; NO2−, nitrate; NO3−, nitrate; NR, nitrate reductase; SOS1, Salt Overly Sensitive 1, a plasma membrane-binding Na+/H+ antiporter; SOS2, Salt Overly Sensitive 2, also referred to as CBL-interacting protein kinase (CIPK); SOS3, Salt Overly Sensitive 3, also referred to as calcineurin B-like protein (CBL).
